Gluconeogenesis in Escherichia coli (strain K12)

Class: Carbohydrate biosynthesis

Member: Fructose-1,6-bisphosphatase class 1, gene fbp (b4232), UniProt P0A993, EC 3.1.3.11
  beta-D-fructose 1,6-bisphosphate + H2O = beta-D-fructose 6-phosphate + phosphate [RHEA:11064] PMID:16670087, PMID:6327623
  Cofactors: Mg(2+)
  Regulation: Subject to complex allosteric regulation. The enzyme can assume an active R-state, or an inactive T-state. Intermediate conformations may exist. Activated by three-carbon carboxylic acids, phosphorylated three-carbon carboxylic acids and sulfate. Strongly activated by phosphoenolpyruvate and citrate. Inhibited by AMP, which affects the turnover of bound substrate and not the affinity for substrate. Allosterically inhibited by glucose 6-phosphate. AMP and glucose 6-phosphate act synergistically as allosteric inhibitors. Phosphoenolpyruvate antagonizes inhibition by AMP and glucose 6-phosphate. Fructose 2,6-bisphosphate acts as competitive inhibitor.
  Location: Cytoplasm
  Evidence for the pathway: by sequence model
Member: Fructose-1,6-bisphosphatase 1 class 2, gene glpX (b3925), UniProt P0A9C9, EC 3.1.3.11
  beta-D-fructose 1,6-bisphosphate + H2O = beta-D-fructose 6-phosphate + phosphate [RHEA:11064] PMID:10986273, PMID:19073594
  Cofactors: Mn(2+)
  Regulation: Competitively inhibited by low concentrations of phosphate (IC50 3.0 mM) and is also sensitive to Li(+) (IC50 70 mM). Slightly activated by KCl.
  Location: Cytoplasm
Member: Phosphoenolpyruvate carboxykinase (ATP), gene pckA (b3403), UniProt P22259, EC 4.1.1.49
  oxaloacetate + ATP = phosphoenolpyruvate + ADP + CO2 [RHEA:18617] PMID:6986370
  Cofactors: Mn(2+)
  Regulation: Allosterically activated by calcium. It may represent the only case of a monomeric, allosteric enzyme.
  Location: Cytoplasm
  Function: Involved in the gluconeogenesis. Catalyzes the conversion of oxaloacetate (OAA) to phosphoenolpyruvate (PEP) through direct phosphoryl transfer between the nucleoside triphosphate and OAA.
  Evidence for the pathway: by sequence model
Member: Glucose-6-phosphate isomerase, gene pgi (b4025), UniProt P0A6T1, EC 5.3.1.9
  alpha-D-glucose 6-phosphate = beta-D-fructose 6-phosphate [RHEA:11816]
  Regulation: Inhibited by sorbitol-6-phosphate (S6P) and activated by CsrA.
  Location: Cytoplasm
  Function: Catalyzes the reversible isomerization of glucose-6-phosphate to fructose-6-phosphate.
  Evidence for the pathway: by sequence model
Member: Phosphoenolpyruvate synthase, gene ppsA (b1702), UniProt P23538, EC 2.7.9.2
  pyruvate + ATP + H2O = phosphoenolpyruvate + AMP + phosphate + 2 H(+) [RHEA:11364] PMID:4293109, PMID:4319237
  Cofactors: Mg(2+)
  Regulation: Activated by a Pi-dependent pyrophosphorylation and inactivated by an ADP-dependent phosphorylation on a regulatory threonine. Both reactions are mediated by the bifunctional serine/threonine kinase and phosphorylase PpsR.
  Function: Catalyzes the phosphorylation of pyruvate to phosphoenolpyruvate.
Member: L-serine dehydratase 1, gene sdaA (b1814), UniProt P16095, EC 4.3.1.17
  L-serine = pyruvate + NH4(+) [RHEA:19169]
  Cofactors: [4Fe-4S] cluster
  Function: Also deaminates threonine, particularly when it is present in high concentration.
Member: L-serine dehydratase 2, gene sdaB (b2797), UniProt P30744, EC 4.3.1.17
  L-serine = pyruvate + NH4(+) [RHEA:19169]
  Cofactors: [4Fe-4S] cluster
Member: Triosephosphate isomerase, gene tpiA (b3919), UniProt P0A858, EC 5.3.1.1
  D-glyceraldehyde 3-phosphate = dihydroxyacetone phosphate [RHEA:18585] PMID:6092857, PMID:9442062
  Location: Cytoplasm
  Evidence for the pathway: by sequence model
